Curated lipid reactions of one Saccharomyces cerevisiae S288c enzyme (SwissLipids):

1. H+ + NADPH + 3-oxooctadecanoyl-CoA => (3R)-hydroxyoctadecanoyl-CoA + NADP+ (RHEA:39152)
2. NADPH + 3-oxoeicosanoyl-CoA + H+ => NADP+ + (3R)-hydroxyeicosanoyl-CoA (RHEA:39172)
3. 3-oxodocosanoyl-CoA + H+ + NADPH => (3R)-hydroxydocosanoyl-CoA + NADP+ (RHEA:39184)
4. NADPH + 3-oxotetracosanoyl-CoA + H+ => (3R)-hydroxytetracosanoyl-CoA + NADP+ (RHEA:39196)
5. 3-oxohexacosanoyl-CoA + NADPH + H+ => NADP+ + (3R)-hydroxyhexacosanoyl-CoA (RHEA:39208)

This is IFA38 (Very-long-chain 3-oxoacyl-CoA reductase, P38286), Saccharomyces cerevisiae S288c.